Reaction: PGIS + sodium cyanide = Enzyme-ligand complex
Not balanced or not checked.
Compounds:
- PGIS (MNXM1100146; sabiorkM:30974)
- sodium cyanide (MNXM740592; chebi:33192), CNNa, charge 0, SMILES [C-]#N.[Na+]
- Enzyme-ligand complex (MNXM162296; sabiorkM:29030)

The same reaction in each source database:
- SABIO-RK: PGIS + Sodium cyanide = Enzyme-ligand complex

Names: prostaglandin-I synthase
EC numbers: 5.3.99.4 (prostaglandin-I synthase)
Source identifiers: SABIO-RK 14961
MetaNetX MNXR172763
